Nonaketamide monocyclic intermediate (cpd19559) in ModelSEED biochemistry

formula C19H18NO8RS, charge 0; SMILES *SC(=O)CC(=O)CC(=O)Cc1cccc(O)c1C(=O)CC(=O)CC(=O)CC(N)=O

KEGG C18293

Formed in:
- 18-Carbamoyl-9-hydroxy-3,5,7,11,13,15,17-octaoxo-octadecanoyl-[acp] <=> 2 H2O + Nonaketamide monocyclic intermediate (rxn16049, EC 4.2.1.-)
Consumed in:
- Nonaketamide monocyclic intermediate <=> Nonaketamide tricyclic intermediate (rxn16050)